Organism: Escherichia coli O8 (strain IAI1)

Sub-pathway: (S)-dihydroorotate from bicarbonate
Step 2 of 3: Aspartate carbamoyltransferase catalytic subunit, gene pyrB (ECIAI1_4477), UniProt B7M9K5, EC 2.1.3.2
  carbamoyl phosphate + L-aspartate = N-carbamoyl-L-aspartate + phosphate + H(+) [RHEA:20013]
  Function: Catalyzes the condensation of carbamoyl phosphate and aspartate to form carbamoyl aspartate and inorganic phosphate, the committed step in the de novo pyrimidine nucleotide biosynthesis pathway.
  Evidence for the pathway: by sequence model
Step 3 of 3: Dihydroorotase, gene pyrC (ECIAI1_1097), UniProt B7M937, EC 3.5.2.3
  (S)-dihydroorotate + H2O = N-carbamoyl-L-aspartate + H(+) [RHEA:24296]
  Cofactors: Zn(2+)
  Function: Catalyzes the reversible cyclization of carbamoyl aspartate to dihydroorotate.
  Evidence for the pathway: by sequence model

Sub-pathway: orotate from (S)-dihydroorotate (quinone route)
Step 1 of 1: Dihydroorotate dehydrogenase (quinone), gene pyrD (ECIAI1_0986), UniProt B7M874, EC 1.3.5.2
  (S)-dihydroorotate + a quinone = orotate + a quinol [RHEA:30187]
  Cofactors: FMN
  Location: Cell membrane; Peripheral membrane protein
  Function: Catalyzes the conversion of dihydroorotate to orotate with quinone as electron acceptor.
  Evidence for the pathway: by sequence model

Sub-pathway: UMP from orotate
Step 1 of 2: Orotate phosphoribosyltransferase, gene pyrE (ECIAI1_3813), UniProt B7M4C7, EC 2.4.2.10
  orotidine 5'-phosphate + diphosphate = orotate + 5-phospho-alpha-D-ribose 1-diphosphate [RHEA:10380]
  Cofactors: Mg(2+)
  Evidence for the pathway: by sequence model
Step 2 of 2: Orotidine 5'-phosphate decarboxylase, gene pyrF (ECIAI1_1304), UniProt B7LY40, EC 4.1.1.23
  orotidine 5'-phosphate + H(+) = UMP + CO2 [RHEA:11596]
  Evidence for the pathway: by sequence model

Pathway: UMP biosynthesis via de novo pathway (pyrimidine metabolism) in Escherichia coli O8 (strain IAI1).
